EC 2.7.8.13: phospho-N-acetylmuramoyl-pentapeptide-transferase (part 1 of 2)

Reaction catalysed:
- UDP-N-acetyl-alpha-D-muramoyl-L-alanyl-gamma-D-glutamyl-L-lysyl-D-alanyl-D-alanine + di-trans,octa-cis-undecaprenyl phosphate = Mur2Ac(oyl-L-Ala-gamma-D-Glu-L-Lys-D-Ala-D-Ala)-di-trans,octa-cis-undecaprenyl diphosphate + UMP
Other names: MraY transferase; phosphoacetylmuramoylpentapeptidetransferase; phosphoacetylmuramoylpentapeptide translocase; phospho-MurNAc-pentapeptide transferase; phospho-N-acetylmuramoyl pentapeptide translocase; phospho-NAc-muramoyl-pentapeptide translocase (UMP); UDP-MurNAc-Ala-gammaDGlu-Lys-DAla-DAla:undecaprenylphosphate transferase; UDP-MurNAc-L-Ala-D-gamma-Glu-L-Lys-D-Ala-D-Ala:C55-isoprenoid alcohol transferase; UDP-MurNAc-pentapeptide phosphotransferase
Comments:
- In Gram-negative and some Gram-positive organisms the L-lysine is replaced by meso-2,6-diaminoheptanedioate (meso-2,6-diaminopimelate, A2pm), which is combined with adjacent residues through its L-center.
- The undecaprenol involved is ditrans,octacis-undecaprenol.
Class: Transferases (EC 2.-.-.-) > Transferring phosphorus-containing groups (EC 2.7.-.-) > Transferases for other substituted phosphate groups (EC 2.7.8.-)
Rhea reactions: UDP-N-acetyl-alpha-D-muramoyl-L-alanyl-gamma-D-glutamyl-L-lysyl-D-alanyl-D-alanine + di-trans,octa-cis-undecaprenyl phosphate = Mur2Ac(oyl-L-Ala-gamma-D-Glu-L-Lys-D-Ala-D-Ala)-di-trans,octa-cis-undecaprenyl diphosphate + UMP (RHEA:21920); UDP-N-acetyl-alpha-D-muramoyl-L-alanyl-gamma-D-glutamyl-meso-2,6-diaminopimeloyl-D-alanyl-D-alanine + di-trans,octa-cis-undecaprenyl phosphate = di-trans,octa-cis-undecaprenyl diphospho-N-acetyl-alpha-D-muramoyl-L-alanyl-D-glutamyl-meso-2,6-diaminopimeloyl-D-alanyl-D-alanine + UMP (RHEA:28386)
Cofactors recorded on its proteins: Mg(2+) (716), Mn(2+) (1)
Pathways recorded on its proteins:
- Cell wall biogenesis; peptidoglycan biosynthesis (715)

Swiss-Prot proteins (716 in 716 organisms):
- Acaryochloris marina (strain MBIC 11017): mraY (B0BZI7)
- Acetivibrio thermocellus (strain ATCC 27405 / DSM 1237 / JCM 9322 / NBRC 103400 / NCIMB 10682 / NRRL B-4536 / VPI 7372) (Clostridium thermocellum): mraY (A3DE29)
- Acidiphilium cryptum (strain JF-5): mraY (A5FUK7)
- Acidithiobacillus ferrooxidans (strain ATCC 23270 / DSM 14882 / CIP 104768 / NCIMB 8455) (Ferrobacillus ferrooxidans (strain ATCC 23270)): mraY (B7J3V5)
- Acidithiobacillus ferrooxidans (strain ATCC 53993 / BNL-5-31) (Leptospirillum ferrooxidans (ATCC 53993)): mraY (B5ELC6)
- Acidobacterium capsulatum (strain ATCC 51196 / DSM 11244 / BCRC 80197 / JCM 7670 / NBRC 15755 / NCIMB 13165 / 161): mraY (C1F461)
- Acidothermus cellulolyticus (strain ATCC 43068 / DSM 8971 / 11B): mraY (A0LTM0)
- Acidovorax ebreus (strain TPSY) (Diaphorobacter sp. (strain TPSY)): mraY (B9MFR5)
- Acidovorax sp. (strain JS42): mraY (A1WC09)
- Acinetobacter baumannii (strain AB0057): mraY (B7IAW6)
- Acinetobacter baumannii (strain ACICU): mraY (B2I0K2)
- Acinetobacter baumannii (strain AYE): mraY (B0V8P2)
- Acinetobacter baumannii (strain SDF): mraY (B0VPG4)
- Acinetobacter baylyi (strain ATCC 33305 / BD413 / ADP1): mraY (Q6F7D6)
- Actinobacillus pleuropneumoniae serotype 3 (strain JL03): mraY (B0BRH4)
- Actinobacillus pleuropneumoniae serotype 5b (strain L20): mraY (A3MY87)
- Actinobacillus pleuropneumoniae serotype 7 (strain AP76): mraY (B3GZK5)
- Actinobacillus succinogenes (strain ATCC 55618 / DSM 22257 / CCUG 43843 / 130Z): mraY (A6VQN6)
- Afipia carboxidovorans (strain ATCC 49405 / DSM 1227 / KCTC 32145 / OM5) (Oligotropha carboxidovorans): mraY (B6JCF5)
- Agrobacterium fabrum (strain C58 / ATCC 33970) (Agrobacterium tumefaciens (strain C58)): mraY (Q8UDM5)
- Albidiferax ferrireducens (strain ATCC BAA-621 / DSM 15236 / T118) (Rhodoferax ferrireducens): mraY (Q21SW6)
- Alcanivorax borkumensis (strain ATCC 700651 / DSM 11573 / NCIMB 13689 / SK2): mraY (Q0VS05)
- Aliarcobacter butzleri (strain RM4018) (Arcobacter butzleri): mraY (A8EW04)
- Aliivibrio fischeri (strain ATCC 700601 / ES114) (Vibrio fischeri): mraY (Q5E2P7)
- Aliivibrio fischeri (strain MJ11) (Vibrio fischeri): mraY (B5FB38)
- Aliivibrio salmonicida (strain LFI1238) (Vibrio salmonicida (strain LFI1238)): mraY (B6ELH8)
- Alkalilimnicola ehrlichii (strain ATCC BAA-1101 / DSM 17681 / MLHE-1): mraY (Q0A6J9)
- Alkaliphilus metalliredigens (strain QYMF): mraY (A6TS64)
- Alkaliphilus oremlandii (strain OhILAs) (Clostridium oremlandii (strain OhILAs)): mraY (A8MH33)
- Alteromonas mediterranea (strain DSM 17117 / CIP 110805 / LMG 28347 / Deep ecotype): mraY (B4RWY2)
- Amoebophilus asiaticus (strain 5a2): mraY (B3ER47)
- Anaeromyxobacter dehalogenans (strain 2CP-C): mraY (Q2IG26)
- Anaeromyxobacter dehalogenans (strain ATCC BAA-258 / DSM 21875 / 2CP-1): mraY (B8J8E5)
- Anaeromyxobacter sp. (strain Fw109-5): mraY (A7HH64)
- Anaeromyxobacter sp. (strain K): mraY (B4UER8)
- Anaplasma marginale (strain Florida): mraY (B9KH29)
- Anaplasma marginale (strain St. Maries): mraY (Q5P9K3)
- Anoxybacillus flavithermus (strain DSM 21510 / WK1): mraY (B7GGI5)
- Aquifex aeolicus (strain VF5): mraY (O66465)
- Aromatoleum aromaticum (strain DSM 19018 / LMG 30748 / EbN1) (Azoarcus sp. (strain EbN1)): mraY (Q5P6Z3)
- Arthrobacter sp. (strain FB24): mraY (A0JV91)
- Azoarcus olearius: mraY (A1K3U3)
- Azobacteroides pseudotrichonymphae genomovar. CFP2: mraY (B6YS29)
- Azorhizobium caulinodans (strain ATCC 43989 / DSM 5975 / JCM 20966 / LMG 6465 / NBRC 14845 / NCIMB 13405 / ORS 571): mraY (A8HZ57)
- Azotobacter vinelandii (strain DJ / ATCC BAA-1303): mraY (C1DQ96)
- Bacillus anthracis: mraY (Q81WC8)
- Bacillus anthracis (strain A0248): mraY (C3P683)
- Bacillus anthracis (strain CDC 684 / NRRL 3495): mraY (C3L712)
- Bacillus cereus (strain 03BB102): mraY (C1EPS7)
- Bacillus cereus (strain AH187): mraY (B7HM34)
- Bacillus cereus (strain AH820): mraY (B7JK01)
- Bacillus cereus (strain ATCC 10987 / NRS 248): mraY (Q732F5)
- Bacillus cereus (strain ATCC 14579 / DSM 31 / CCUG 7414 / JCM 2152 / NBRC 15305 / NCIMB 9373 / NCTC 2599 / NRRL B-3711): mraY (Q819Q1)
- Bacillus cereus (strain B4264): mraY (B7H6P9)
- Bacillus cereus (strain G9842): mraY (B7IUS3)
- Bacillus cereus (strain Q1): mraY (B9IVZ0)
- Bacillus cereus (strain ZK / E33L): mraY (Q636B3)
- Bacillus cytotoxicus (strain DSM 22905 / CIP 110041 / 391-98 / NVH 391-98): mraY (A7GRN9)
- Bacillus licheniformis (strain ATCC 14580 / DSM 13 / JCM 2505 / CCUG 7422 / NBRC 12200 / NCIMB 9375 / NCTC 10341 / NRRL NRS-1264 / Gibson 46): mraY (Q65JY3)
- Bacillus mycoides (strain KBAB4) (Bacillus weihenstephanensis): mraY (A9VU75)
- Bacillus pumilus (strain SAFR-032): mraY (A8FCX8)
- Bacillus subtilis (strain 168): mraY (Q03521)
- Bacillus thuringiensis (strain Al Hakam): mraY (A0RHT4)
- Bacillus thuringiensis subsp. konkukian (strain 97-27): mraY (Q6HEQ1)
- Bacillus velezensis (strain DSM 23117 / BGSC 10A6 / LMG 26770 / FZB42) (Bacillus amyloliquefaciens subsp. plantarum): mraY (A7Z4E2)
- Bacteroides fragilis (strain ATCC 25285 / DSM 2151 / CCUG 4856 / JCM 11019 / LMG 10263 / NCTC 9343 / Onslow / VPI 2553 / EN-2): mraY (Q5LIJ4)
- Bacteroides fragilis (strain YCH46): mraY (Q64ZL8)
- Bacteroides thetaiotaomicron (strain ATCC 29148 / DSM 2079 / JCM 5827 / CCUG 10774 / NCTC 10582 / VPI-5482 / E50): mraY (Q8A255)
- Bartonella bacilliformis (strain ATCC 35685 / KC583 / Herrer 020/F12,63): mraY (A1UTC8)
- Bartonella henselae (strain ATCC 49882 / DSM 28221 / CCUG 30454 / Houston 1) (Rochalimaea henselae): mraY (Q6G2Q2)
- Bartonella quintana (strain Toulouse) (Rochalimaea quintana): mraY (Q6G121)
- Bartonella tribocorum (strain DSM 28219 / CCUG 45778 / CIP 105476 / IBS 506): mraY (A9IWA8)
- Bdellovibrio bacteriovorus (strain ATCC 15356 / DSM 50701 / NCIMB 9529 / HD100): mraY (Q6MIF7)
- Beijerinckia indica subsp. indica (strain ATCC 9039 / DSM 1715 / NCIMB 8712): mraY (B2IGF7)
- Beutenbergia cavernae (strain ATCC BAA-8 / DSM 12333 / CCUG 43141 / JCM 11478 / NBRC 16432 / NCIMB 13614 / HKI 0122): mraY (C5BW62)
- Bifidobacterium adolescentis (strain ATCC 15703 / DSM 20083 / NCTC 11814 / E194a): mraY (A1A2F2)
- Bifidobacterium animalis subsp. lactis (strain AD011): mraY (B8DSU2)
- Bifidobacterium longum (strain DJO10A): mraY (B3DQM8)
- Bifidobacterium longum (strain NCC 2705): mraY (Q8G4Q7)
- Blochmanniella floridana: mraY (Q7VQJ0)
- Blochmanniella pennsylvanica (strain BPEN): mraY (Q493Q4)
- Bordetella bronchiseptica (strain ATCC BAA-588 / NCTC 13252 / RB50) (Alcaligenes bronchisepticus): mraY (Q7WFR9)
- Bordetella parapertussis (strain 12822 / ATCC BAA-587 / NCTC 13253): mraY (Q7W4B1)
- Bordetella pertussis (strain Tohama I / ATCC BAA-589 / NCTC 13251): mraY (Q7VUQ0)
- Bordetella petrii (strain ATCC BAA-461 / DSM 12804 / CCUG 43448 / CIP 107267 / Se-1111R): mraY (A9I4U2)
- Borrelia duttonii (strain Ly): mraY (B5RLC9)
- Borrelia garinii subsp. bavariensis (strain ATCC BAA-2496 / DSM 23469 / PBi) (Borreliella bavariensis): mraY (Q661W1)
- Borrelia hermsii (strain HS1 / DAH): mraY (B2S014)
- Borrelia recurrentis (strain A1): mraY (B5RRC2)
- Borrelia turicatae (strain 91E135): mraY (A1QZ99)
- Borreliella afzelii (strain PKo) (Borrelia afzelii): mraY (Q0SNK7)
- Borreliella burgdorferi (strain ATCC 35210 / DSM 4680 / CIP 102532 / B31) (Borrelia burgdorferi): mraY (Q44776)
- Borreliella burgdorferi (strain ZS7) (Borrelia burgdorferi): mraY (B7J1N1)
- Brachyspira hyodysenteriae (strain ATCC 49526 / WA1): mraY (C0R1X0)
- Bradyrhizobium diazoefficiens (strain JCM 10833 / BCRC 13528 / IAM 13628 / NBRC 14792 / USDA 110): mraY (Q89FU4)
- Bradyrhizobium sp. (strain BTAi1 / ATCC BAA-1182): mraY (A5EPK7)
- Bradyrhizobium sp. (strain ORS 278): mraY (A4YZK6)
- Brucella abortus (strain 2308): mraY (Q2YM68)
- Brucella abortus (strain S19): mraY (B2S6Q7)
- Brucella abortus biovar 1 (strain 9-941): mraY (Q57C75)
- Brucella anthropi (strain ATCC 49188 / DSM 6882 / CCUG 24695 / JCM 21032 / LMG 3331 / NBRC 15819 / NCTC 12168 / Alc 37) (Ochrobactrum anthropi): mraY (A6WZQ3)
- Brucella canis (strain ATCC 23365 / NCTC 10854 / RM-666): mraY (A9M693)
- Brucella melitensis biotype 1 (strain ATCC 23456 / CCUG 17765 / NCTC 10094 / 16M): mraY (P64255)
- Brucella melitensis biotype 2 (strain ATCC 23457): mraY (C0RE73)
- Brucella ovis (strain ATCC 25840 / 63/290 / NCTC 10512): mraY (A5VRI0)
- Brucella suis (strain ATCC 23445 / NCTC 10510): mraY (B0CHM3)
- Brucella suis biovar 1 (strain 1330): mraY (P64256)
- Buchnera aphidicola subsp. Acyrthosiphon pisum (strain 5A): mraY (B8D917)
- Buchnera aphidicola subsp. Acyrthosiphon pisum (strain APS) (Acyrthosiphon pisum symbiotic bacterium): mraY (P57314)
- Buchnera aphidicola subsp. Acyrthosiphon pisum (strain Tuc7): mraY (B8D7C2)
- Buchnera aphidicola subsp. Baizongia pistaciae (strain Bp): mraY (P59436)
- Burkholderia ambifaria (strain ATCC BAA-244 / DSM 16087 / CCUG 44356 / LMG 19182 / AMMD) (Burkholderia cepacia (strain AMMD)): mraY (Q0BIK4)
- Burkholderia ambifaria (strain MC40-6): mraY (B1YSS1)
- Burkholderia cenocepacia (strain ATCC BAA-245 / DSM 16553 / LMG 16656 / NCTC 13227 / J2315 / CF5610) (Burkholderia cepacia (strain J2315)): mraY (B4E6J5)
- Burkholderia cenocepacia (strain HI2424): mraY (A0K483)
- Burkholderia lata (strain ATCC 17760 / DSM 23089 / LMG 22485 / NCIMB 9086 / R18194 / 383): mraY (Q39JX3)
- Burkholderia mallei (strain ATCC 23344): mraY (Q62GS4)
- Burkholderia mallei (strain NCTC 10229): mraY (A2S5U8)
- Burkholderia mallei (strain NCTC 10247): mraY (A3MR60)
- Burkholderia mallei (strain SAVP1): mraY (A1V0S1)
- Burkholderia multivorans (strain ATCC 17616 / 249): mraY (A9AJ19)
- Burkholderia orbicola (strain AU 1054): mraY (Q1BZG6)
- Burkholderia orbicola (strain MC0-3): mraY (B1JV75)
- Burkholderia pseudomallei (strain 1106a): mraY (A3NZL8)
- Burkholderia pseudomallei (strain 1710b): mraY (Q3JND5)
- Burkholderia pseudomallei (strain 668): mraY (A3NDW7)
- Burkholderia pseudomallei (strain K96243): mraY (Q63QJ4)
- Burkholderia thailandensis (strain ATCC 700388 / DSM 13276 / CCUG 48851 / CIP 106301 / E264): mraY (Q2SZI6)
- Burkholderia vietnamiensis (strain G4 / LMG 22486) (Burkholderia cepacia (strain R1808)): mraY (A4JB91)
- Caldanaerobacter subterraneus subsp. tengcongensis (strain DSM 15242 / JCM 11007 / NBRC 100824 / MB4) (Thermoanaerobacter tengcongensis): mraY (Q8R9G3)
- Caldicellulosiruptor bescii (strain ATCC BAA-1888 / DSM 6725 / KCTC 15123 / Z-1320) (Anaerocellum thermophilum): mraY (B9MQ98)
- Caldicellulosiruptor saccharolyticus (strain ATCC 43494 / DSM 8903 / Tp8T 6331): mraY (A4XI01)
- Campylobacter concisus (strain 13826): mraY (A8Z6N6)
- Campylobacter curvus (strain 525.92): mraY (A7GWQ7)
- Campylobacter fetus subsp. fetus (strain 82-40): mraY (A0RQL9)
- Campylobacter hominis (strain ATCC BAA-381 / DSM 21671 / CCUG 45161 / LMG 19568 / NCTC 13146 / CH001A): mraY (A7I3M7)
- Campylobacter jejuni (strain RM1221): mraY (Q5HW33)
- Campylobacter jejuni subsp. jejuni serotype O:2 (strain ATCC 700819 / NCTC 11168): mraY (Q9PI72)
- Campylobacter jejuni subsp. jejuni serotype O:23/36 (strain 81-176): mraY (A1VYF0)
- Campylobacter jejuni subsp. jejuni serotype O:6 (strain 81116 / NCTC 11828): mraY (A8FKM0)
- Campylobacter lari (strain RM2100 / D67 / ATCC BAA-1060): mraY (B9KEZ5)
- Carboxydothermus hydrogenoformans (strain ATCC BAA-161 / DSM 6008 / Z-2901): mraY (Q3AAE3)
- Caulobacter sp. (strain K31): mraY (B0T834)
- Caulobacter vibrioides (strain NA1000 / CB15N) (Caulobacter crescentus): mraY (B8H097)
- Cellvibrio japonicus (strain Ueda107) (Pseudomonas fluorescens subsp. cellulosa): mraY (B3PCM3)
- Cereibacter sphaeroides (strain ATCC 17023 / DSM 158 / JCM 6121 / CCUG 31486 / LMG 2827 / NBRC 12203 / NCIMB 8253 / ATH 2.4.1.) (Rhodobacter sphaeroides): mraY (Q3J4M8)
- Cereibacter sphaeroides (strain ATCC 17025 / ATH 2.4.3) (Rhodobacter sphaeroides): mraY (A4WQD0)
- Cereibacter sphaeroides (strain ATCC 17029 / ATH 2.4.9) (Rhodobacter sphaeroides): mraY (A3PHS2)
- Cereibacter sphaeroides (strain KD131 / KCTC 12085) (Rhodobacter sphaeroides): mraY (B9KNJ3)
- Chelativorans sp. (strain BNC1): mraY (Q11GS2)
- Chlamydia abortus (strain DSM 27085 / S26/3) (Chlamydophila abortus): mraY (Q5L520)
- Chlamydia caviae (strain ATCC VR-813 / DSM 19441 / 03DC25 / GPIC) (Chlamydophila caviae): mraY (Q821S0)
- Chlamydia felis (strain Fe/C-56) (Chlamydophila felis): mraY (Q255W8)
- Chlamydia muridarum (strain MoPn / Nigg): mraY (Q9PLG6)
- Chlamydia pneumoniae (Chlamydophila pneumoniae): mraY (Q9Z706)
- Chlamydia trachomatis serovar A (strain ATCC VR-571B / DSM 19440 / HAR-13): mraY (Q3KKT5)
- Chlamydia trachomatis serovar D (strain ATCC VR-885 / DSM 19411 / UW-3/Cx): mraY (O84762)
- Chlamydia trachomatis serovar L2 (strain ATCC VR-902B / DSM 19102 / 434/Bu): mraY (B0B8Y3)
- Chlamydia trachomatis serovar L2b (strain UCH-1/proctitis): mraY (B0BAL2)
- Chlorobaculum parvum (strain DSM 263 / NCIMB 8327) (Chlorobium vibrioforme subsp. thiosulfatophilum): mraY (B3QLW7)
- Chlorobaculum tepidum (strain ATCC 49652 / DSM 12025 / NBRC 103806 / TLS) (Chlorobium tepidum): mraY (Q8KGD1)
- Chlorobium chlorochromatii (strain CaD3): mraY (Q3ANV6)
- Chlorobium limicola (strain DSM 245 / NBRC 103803 / 6330): mraY (B3EIL1)
- Chlorobium luteolum (strain DSM 273 / BCRC 81028 / 2530) (Pelodictyon luteolum): mraY (Q3B126)
- Chlorobium phaeobacteroides (strain BS1): mraY (B3EQC1)
- Chlorobium phaeobacteroides (strain DSM 266 / SMG 266 / 2430): mraY (A1BJY1)
- Chlorobium phaeovibrioides (strain DSM 265 / 1930) (Prosthecochloris vibrioformis (strain DSM 265)): mraY (A4SH05)
- Chloroflexus aggregans (strain MD-66 / DSM 9485): mraY (B8G5X7)
- Chloroflexus aurantiacus (strain ATCC 29364 / DSM 637 / Y-400-fl): mraY (B9LKJ6)
- Chloroflexus aurantiacus (strain ATCC 29366 / DSM 635 / J-10-fl): mraY (A9WG76)
- Chloroherpeton thalassium (strain ATCC 35110 / GB-78): mraY (B3QWT4)
- Christiangramia forsetii (strain DSM 17595 / CGMCC 1.15422 / KT0803) (Gramella forsetii): mraY (A0M530)
- Chromobacterium violaceum (strain ATCC 12472 / DSM 30191 / JCM 1249 / CCUG 213 / NBRC 12614 / NCIMB 9131 / NCTC 9757 / MK): mraY (Q7NPZ6)
- Chromohalobacter israelensis (strain ATCC BAA-138 / DSM 3043 / CIP 106854 / NCIMB 13768 / 1H11) (Chromohalobacter salexigens): mraY (Q1QVG4)
- Citrifermentans bemidjiense (strain ATCC BAA-1014 / DSM 16622 / JCM 12645 / Bem) (Geobacter bemidjiensis): mraY (B5EBP8)
- Citrobacter koseri (strain ATCC BAA-895 / CDC 4225-83 / SGSC4696): mraY (A8ALK9)
- Clavibacter michiganensis subsp. michiganensis (strain NCPPB 382): mraY (A5CS54)
- Clavibacter sepedonicus (Clavibacter michiganensis subsp. sepedonicus): mraY (B0RIJ0)
- Clostridioides difficile (strain 630) (Peptoclostridium difficile): mraY (Q182Y8)
- Clostridium acetobutylicum (strain ATCC 824 / DSM 792 / JCM 1419 / IAM 19013 / LMG 5710 / NBRC 13948 / NRRL B-527 / VKM B-1787 / 2291 / W): mraY (Q97H86)
- Clostridium beijerinckii (strain ATCC 51743 / NCIMB 8052) (Clostridium acetobutylicum): mraY (A6LTS6)
- Clostridium botulinum (strain Alaska E43 / Type E3): mraY (B2V4V5)
- Clostridium botulinum (strain Eklund 17B / Type B): mraY (B2TS25)
- Clostridium kluyveri (strain ATCC 8527 / DSM 555 / NBRC 12016 / NCIMB 10680 / K1): mraY (A5N7E7)
- Clostridium kluyveri (strain NBRC 12016): mraY (B9E0W0)
- Clostridium novyi (strain NT): mraY (A0Q060)
- Clostridium perfringens (strain 13 / Type A): mraY (Q8XJA1)
- Clostridium perfringens (strain ATCC 13124 / DSM 756 / JCM 1290 / NCIMB 6125 / NCTC 8237 / Type A): mraY (Q0TP97)
- Clostridium perfringens (strain SM101 / Type A): mraY (Q0SRW4)
- Clostridium tetani (strain Massachusetts / E88): mraY (Q894B9)
- Colwellia psychrerythraea (strain 34H / ATCC BAA-681) (Vibrio psychroerythus): mraY (Q47VQ6)
- Corynebacterium aurimucosum (strain ATCC 700975 / DSM 44827 / CIP 107346 / CN-1) (Corynebacterium nigricans): mraY (C3PHF9)
- Corynebacterium diphtheriae (strain ATCC 700971 / NCTC 13129 / Biotype gravis): mraY (Q6NGC5)
- Corynebacterium efficiens (strain DSM 44549 / YS-314 / AJ 12310 / JCM 11189 / NBRC 100395): mraY (Q8FNT7)
- Corynebacterium glutamicum (strain ATCC 13032 / DSM 20300 / JCM 1318 / BCRC 11384 / CCUG 27702 / LMG 3730 / NBRC 12168 / NCIMB 10025 / NRRL B-2784 / 534): mraY (Q8NNN2)
- Corynebacterium glutamicum (strain R): mraY (A4QFM6)
- Corynebacterium jeikeium (strain K411): mraY (Q4JW98)
- Corynebacterium kroppenstedtii (strain DSM 44385 / JCM 11950 / CIP 105744 / CCUG 35717): mraY (C4LI47)
- Corynebacterium urealyticum (strain ATCC 43042 / DSM 7109): mraY (B1VHC7)
- Coxiella burnetii (strain CbuG_Q212) (Coxiella burnetii (strain Q212)): mraY (B6J2Q9)
- Coxiella burnetii (strain CbuK_Q154) (Coxiella burnetii (strain Q154)): mraY (B6J5K9)
- Coxiella burnetii (strain Dugway 5J108-111): mraY (A9KES2)
- Coxiella burnetii (strain RSA 331 / Henzerling II): mraY (A9NA35)
- Coxiella burnetii (strain RSA 493 / Nine Mile phase I): mraY (Q83F26)
- Cronobacter sakazakii (strain ATCC BAA-894) (Enterobacter sakazakii): mraY (A7MIF2)
- Cupriavidus metallidurans (strain ATCC 43123 / DSM 2839 / NBRC 102507 / CH34) (Ralstonia metallidurans): mraY (Q1LIM3)
- Cupriavidus necator (strain ATCC 17699 / DSM 428 / KCTC 22496 / NCIMB 10442 / H16 / Stanier 337) (Ralstonia eutropha): mraY (Q0K6M1)
- Cupriavidus pinatubonensis (strain JMP 134 / LMG 1197) (Cupriavidus necator (strain JMP 134)): mraY (Q46WZ1)
- Cupriavidus taiwanensis (strain DSM 17343 / BCRC 17206 / CCUG 44338 / CIP 107171 / LMG 19424 / R1) (Ralstonia taiwanensis (strain LMG 19424)): mraY (B3R6W2)
- Cutibacterium acnes (strain DSM 16379 / KPA171202) (Propionibacterium acnes): mraY (Q6A9Q5)
- Cytophaga hutchinsonii (strain ATCC 33406 / DSM 1761 / CIP 103989 / NBRC 15051 / NCIMB 9469 / D465): mraY (Q11RH2)
- Dechloromonas aromatica (strain RCB): mraY (Q47AA1)
- Deinococcus deserti (strain DSM 17065 / CIP 109153 / LMG 22923 / VCD115): mraY (C1CW54)
- Deinococcus radiodurans (strain ATCC 13939 / DSM 20539 / JCM 16871 / CCUG 27074 / LMG 4051 / NBRC 15346 / NCIMB 9279 / VKM B-1422 / R1): mraY (Q9RTD0)
- Delftia acidovorans (strain DSM 14801 / SPH-1): mraY (A9BUK3)
- Desulfatibacillum aliphaticivorans: mraY (B8FBS1)
- Desulfitobacterium hafniense (strain DSM 10664 / DCB-2): mraY (B8FT59)
- Desulfitobacterium hafniense (strain Y51): mraY (Q24TE3)
- Desulforamulus reducens (strain ATCC BAA-1160 / DSM 100696 / MI-1) (Desulfotomaculum reducens): mraY (A4J2A8)
- Desulforapulum autotrophicum (strain ATCC 43914 / DSM 3382 / VKM B-1955 / HRM2) (Desulfobacterium autotrophicum): mraY (C0Q8P0)
- Desulforudis audaxviator (strain MP104C): mraY (B1I4C7)
- Desulfosudis oleivorans (strain DSM 6200 / JCM 39069 / Hxd3) (Desulfococcus oleovorans): mraY (A8ZXW6)
- Desulfotalea psychrophila (strain LSv54 / DSM 12343): mraY (Q6AJ51)
- Desulfovibrio desulfuricans (strain ATCC 27774 / DSM 6949 / MB): mraY (B8IZT8)
- Dichelobacter nodosus (strain VCS1703A): mraY (A5EY06)
- Dictyoglomus thermophilum (strain ATCC 35947 / DSM 3960 / H-6-12): mraY (B5YEL6)
- Dictyoglomus turgidum (strain DSM 6724 / Z-1310): mraY (B8E328)
- Dinoroseobacter shibae (strain DSM 16493 / NCIMB 14021 / DFL 12): mraY (A8LSB0)
- Ectopseudomonas mendocina (strain ymp) (Pseudomonas mendocina): mraY (A4XQS1)
- Edwardsiella ictaluri (strain 93-146): mraY (C5B9F3)
- Endomicrobium trichonymphae: mraY (B1GZI2)
- Enterobacter sp. (strain 638): mraY (A4W6J0)
- Enterococcus faecalis (strain ATCC 700802 / V583): mraY (O07107)
- Enterococcus hirae: mraY (O07668)
- Erwinia tasmaniensis (strain DSM 17950 / CFBP 7177 / CIP 109463 / NCPPB 4357 / Et1/99): mraY (B2VD87)
- Erythrobacter litoralis (strain HTCC2594): mraY (Q2NCZ3)
- Escherichia coli (strain 55989 / EAEC): mraY (B7LFV7)
- Escherichia coli (strain ATCC 8739 / DSM 1576 / NBRC 3972 / NCIMB 8545 / WDCM 00012 / Crooks): mraY (B1IR91)
- Escherichia coli (strain K12 / DH10B): mraY (B1XC64)
- Escherichia coli (strain K12 / MC4100 / BW2952): mraY (C4ZRI2)
- Escherichia coli (strain K12): mraY (P0A6W3)
- Escherichia coli (strain SE11): mraY (B6HZ64)
- Escherichia coli (strain SMS-3-5 / SECEC): mraY (B1LG24)
- Escherichia coli (strain UTI89 / UPEC): mraY (Q1RGA8)
- Escherichia coli O127:H6 (strain E2348/69 / EPEC): mraY (B7UID7)
- Escherichia coli O139:H28 (strain E24377A / ETEC): mraY (A7ZHH8)
- Escherichia coli O157:H7: mraY (P64258)
- Escherichia coli O157:H7 (strain EC4115 / EHEC): mraY (B5YZC3)
- Escherichia coli O17:K52:H18 (strain UMN026 / ExPEC): mraY (B7N7W0)
- Escherichia coli O1:K1 / APEC: mraY (A1A7D2)
- Escherichia coli O45:K1 (strain S88 / ExPEC): mraY (B7MAL0)
- Escherichia coli O6:H1 (strain CFT073 / ATCC 700928 / UPEC): mraY (P64257)
- Escherichia coli O6:K15:H31 (strain 536 / UPEC): mraY (Q0TLQ2)
- Escherichia coli O7:K1 (strain IAI39 / ExPEC): mraY (B7NHJ3)
- Escherichia coli O8 (strain IAI1): mraY (B7M130)
- Escherichia coli O81 (strain ED1a): mraY (B7MNU6)
- Escherichia coli O9:H4 (strain HS): mraY (A7ZW39)
- Escherichia fergusonii (strain ATCC 35469 / DSM 13698 / CCUG 18766 / IAM 14443 / JCM 21226 / LMG 7866 / NBRC 102419 / NCTC 12128 / CDC 0568-73): mraY (B7LWF0)
- Fervidobacterium nodosum (strain ATCC 35602 / DSM 5306 / Rt17-B1): mraY (A7HK75)
- Flavobacterium johnsoniae (strain ATCC 17061 / DSM 2064 / JCM 8514 / BCRC 14874 / CCUG 350202 / NBRC 14942 / NCIMB 11054 / UW101) (Cytophaga johnsonae): mraY (A5FIY0)
- Flavobacterium psychrophilum (strain ATCC 49511 / DSM 21280 / CIP 103535 / JIP02/86): mraY (A6H198)
- Francisella philomiragia subsp. philomiragia (strain ATCC 25017 / CCUG 19701 / FSC 153 / O#319-036): mraY (B0TZ73)
- Francisella tularensis subsp. holarctica (strain FTNF002-00 / FTA): mraY (A7NDX5)
- Francisella tularensis subsp. holarctica (strain LVS): mraY (Q2A1Z8)
- Francisella tularensis subsp. holarctica (strain OSU18): mraY (Q0BKM7)
- Francisella tularensis subsp. mediasiatica (strain FSC147): mraY (B2SDR9)
- Francisella tularensis subsp. novicida (strain ATCC 15482 / CCUG 33449 / U112): mraY (A0Q5C1)
- Francisella tularensis subsp. tularensis (strain FSC 198): mraY (Q14J06)
- Francisella tularensis subsp. tularensis (strain SCHU S4 / Schu 4): mraY (Q5NHK4)
- Francisella tularensis subsp. tularensis (strain WY96-3418): mraY (A4IZH0)
- Frankia alni (strain DSM 45986 / CECT 9034 / ACN14a): mraY (Q0RNP4)
- Frankia casuarinae (strain DSM 45818 / CECT 9043 / HFP020203 / CcI3): mraY (Q2JD53)
- Fusobacterium nucleatum subsp. nucleatum (strain ATCC 25586 / DSM 15643 / BCRC 10681 / CIP 101130 / JCM 8532 / KCTC 2640 / LMG 13131 / VPI 4355): mraY (Q8RDQ0)
- Gemmatimonas aurantiaca (strain DSM 14586 / JCM 11422 / NBRC 100505 / T-27): mraY (C1A8A7)
- Geobacillus kaustophilus (strain HTA426): mraY (Q5L0X8)
- Geobacillus sp. (strain WCH70): mraY (C5D8M1)
- Geobacillus thermodenitrificans (strain NG80-2): mraY (A4IM06)
- Geobacter metallireducens (strain ATCC 53774 / DSM 7210 / GS-15): mraY (Q39YM2)
- Geobacter sp. (strain M21): mraY (C6DZK3)
- Geobacter sulfurreducens (strain ATCC 51573 / DSM 12127 / PCA): mraY (Q748D3)
- Gillisella ampelina (strain ATCC BAA-846 / DSM 112012 / S4) (Agrobacterium vitis): mraY (B9JY57)
- Glaesserella parasuis serovar 5 (strain SH0165) (Haemophilus parasuis): mraY (B8F3B3)
- Gloeobacter violaceus (strain ATCC 29082 / PCC 7421): mraY (Q7NEY9)
- Gloeothece citriformis (strain PCC 7424) (Cyanothece sp. (strain PCC 7424)): mraY (B7KDB2)
- Gluconacetobacter diazotrophicus (strain ATCC 49037 / DSM 5601 / CCUG 37298 / CIP 103539 / LMG 7603 / PAl5): mraY (A9H0I1)
- Gluconobacter oxydans (strain 621H) (Gluconobacter suboxydans): mraY (Q5FUJ8)
- Granulibacter bethesdensis (strain ATCC BAA-1260 / CGDNIH1): mraY (Q0BV22)
- Haemophilus ducreyi (strain 35000HP / ATCC 700724): mraY (Q7VP57)
- Haemophilus influenzae (strain 86-028NP): mraY (Q4QLG1)
- Haemophilus influenzae (strain ATCC 51907 / DSM 11121 / KW20 / Rd): mraY (P45062)
- Haemophilus influenzae (strain PittEE): mraY (A5UCX1)
- Haemophilus influenzae (strain PittGG): mraY (A5UIQ9)
- Hahella chejuensis (strain KCTC 2396): mraY (Q2S9Y9)
- Halalkalibacterium halodurans (strain ATCC BAA-125 / DSM 18197 / FERM 7344 / JCM 9153 / C-125) (Bacillus halodurans): mraY (Q9K9S6)
- Halorhodospira halophila (strain DSM 244 / SL1) (Ectothiorhodospira halophila (strain DSM 244 / SL1)): mraY (A1WYU6)
- Helicobacter acinonychis (strain Sheeba): mraY (Q17XN0)
- Helicobacter hepaticus (strain ATCC 51449 / 3B1): mraY (Q7VGZ9)
- Helicobacter pylori (strain ATCC 700392 / 26695) (Campylobacter pylori): mraY (O25235)
- Helicobacter pylori (strain HPAG1): mraY (Q1CU36)
- Helicobacter pylori (strain J99 / ATCC 700824) (Campylobacter pylori J99): mraY (Q9ZLY1)
- Helicobacter pylori (strain P12): mraY (B6JL77)
- Helicobacter pylori (strain Shi470): mraY (B2UTZ3)
- Heliobacterium modesticaldum (strain ATCC 51547 / Ice1): mraY (B0TGB7)
- Herminiimonas arsenicoxydans: mraY (A4G8U1)
- Histophilus somni (strain 129Pt) (Haemophilus somnus): mraY (Q0I1D6)
- Histophilus somni (strain 2336) (Haemophilus somnus): mraY (B0US64)
- Hydrogenobaculum sp. (strain Y04AAS1): mraY (B4U9Q9)
- Hydrogenovibrio crunogenus (strain DSM 25203 / XCL-2) (Thiomicrospira crunogena): mraY (Q31I62)
- Hyphomonas neptunium (strain ATCC 15444): mraY (Q0BXT9)
- Idiomarina loihiensis (strain ATCC BAA-735 / DSM 15497 / L2-TR): mraY (Q5R0M4)
- Jannaschia sp. (strain CCS1): mraY (Q28NN1)
- Janthinobacterium sp. (strain Marseille) (Minibacterium massiliensis): mraY (A6T2G1)
- Kineococcus radiotolerans (strain ATCC BAA-149 / DSM 14245 / SRS30216): mraY (A6WCX7)
- Klebsiella pneumoniae subsp. pneumoniae (strain ATCC 700721 / MGH 78578): mraY (A6T4N0)
- Klebsiella variicola (strain 342) (Klebsiella pneumoniae): mraY (B5Y1V0)
- Kocuria rhizophila (strain ATCC 9341 / DSM 348 / NBRC 103217 / DC2201): mraY (B2GJQ1)
- Koribacter versatilis (strain Ellin345): mraY (Q1IKG7)
- Kosmotoga olearia (strain ATCC BAA-1733 / DSM 21960 / TBF 19.5.1): mraY (C5CDR2)
- Lacticaseibacillus paracasei (strain ATCC 334 / BCRC 17002 / CCUG 31169 / CIP 107868 / KCTC 3260 / NRRL B-441) (Lactobacillus paracasei): mraY (Q039R9)
- Lactiplantibacillus plantarum (strain ATCC BAA-793 / NCIMB 8826 / WCFS1) (Lactobacillus plantarum): mraY (Q88V79)
- Lactobacillus acidophilus (strain ATCC 700396 / NCK56 / N2 / NCFM): mraY (Q5FKV4)
- Lactobacillus delbrueckii subsp. bulgaricus (strain ATCC 11842 / DSM 20081 / BCRC 10696 / JCM 1002 / NBRC 13953 / NCIMB 11778 / NCTC 12712 / WDCM 00102 / Lb 14): mraY (Q1GAT7)
- Lactobacillus delbrueckii subsp. bulgaricus (strain ATCC BAA-365 / Lb-18): mraY (Q04B74)
- Lactobacillus gasseri (strain ATCC 33323 / DSM 20243 / BCRC 14619 / CIP 102991 / JCM 1131 / KCTC 3163 / NCIMB 11718 / NCTC 13722 / AM63): mraY (Q042P7)
- Lactobacillus helveticus (strain DPC 4571): mraY (A8YUN7)
- Lactobacillus johnsonii (strain CNCM I-12250 / La1 / NCC 533): mraY (Q74JY6)
- Lactococcus lactis subsp. cremoris (strain MG1363): mraY (A2RLT1)
- Lactococcus lactis subsp. cremoris (strain SK11): mraY (Q02ZY6)
- Lactococcus lactis subsp. lactis (strain IL1403) (Streptococcus lactis): mraY (Q9CH70)
- Laribacter hongkongensis (strain HLHK9): mraY (C1D5M0)
- Latilactobacillus sakei subsp. sakei (strain 23K) (Lactobacillus sakei subsp. sakei): mraY (Q38XN0)
- Lawsonia intracellularis (strain PHE/MN1-00): mraY (Q1MPC2)
- Legionella pneumophila (strain Corby): mraY (A5IAV9)
- Legionella pneumophila (strain Lens): mraY (Q5WTI4)
- Legionella pneumophila (strain Paris): mraY (Q5X1S3)
- Legionella pneumophila subsp. pneumophila (strain Philadelphia 1 / ATCC 33152 / DSM 7513): mraY (Q5ZSA2)
- Leifsonia xyli subsp. xyli (strain CTCB07): mraY (Q6AE61)
- Leptospira biflexa serovar Patoc (strain Patoc 1 / ATCC 23582 / Paris): mraY (B0SRS0)
- Leptospira biflexa serovar Patoc (strain Patoc 1 / Ames): mraY (B0S986)
- Leptospira borgpetersenii serovar Hardjo-bovis (strain JB197): mraY (Q04V92)
- Leptospira borgpetersenii serovar Hardjo-bovis (strain L550): mraY (Q04Y84)
- Leptospira interrogans serogroup Icterohaemorrhagiae serovar Lai (strain 56601): mraY (Q8F4J3)
- Leptospira interrogans serogroup Icterohaemorrhagiae serovar copenhageni (strain Fiocruz L1-130): mraY (Q72R82)
- Leptothrix cholodnii (strain ATCC 51168 / LMG 8142 / SP-6) (Leptothrix discophora (strain SP-6)): mraY (B1XYR0)
- Leuconostoc citreum (strain KM20): mraY (B1MXV8)
- Leuconostoc mesenteroides subsp. mesenteroides (strain ATCC 8293 / DSM 20343 / BCRC 11652 / CCM 1803 / JCM 6124 / NCDO 523 / NBRC 100496 / NCIMB 8023 / NCTC 12954 / NRRL B-1118 / 37Y): mraY (Q03W33)
